Propanoate degradation in Yarrowia lipolytica (strain CLIB 122 / E 150) (Yeast) (Candida lipolytica)

Class: Organic acid metabolism

Member: 2-methylcitrate dehydratase, mitochondrial, gene PDH1 (YALI0F02497g), UniProt Q6C354, EC 4.2.1.79
  (2S,3S)-2-methylcitrate = 2-methyl-cis-aconitate + H2O [RHEA:17725] PMID:7117251
  Regulation: Several bivalent metal ions, such as nickel, copper, zinc, mercury, and lead, inhibit the activity to some extent. Inhibited by structural analogs such as citrate, cis-aconitate, isocitrate, 2-methylisocitrate, tricarballylate and fluorocitrate, but not by trans-aconitate or adipate.
  Location: Mitochondrion
  Evidence for the pathway: experimental
Member: 2-methylcitrate synthase, mitochondrial, gene YALI0E02684g, UniProt Q6C793, EC 2.3.3.5, 2.3.3.16
  propanoyl-CoA + oxaloacetate + H2O = (2S,3S)-2-methylcitrate + CoA + H(+) [RHEA:23780] PMID:7117251
  oxaloacetate + acetyl-CoA + H2O = citrate + CoA + H(+) [RHEA:16845]
  Regulation: Activity is inhibited by p-chloromercuribenzoate (pCMB), monoiodoacetamide, H(2)O(2), ATP, ADP, NADH, NADPH, Hg(2+) and Zn(2+).
  Location: Mitochondrion matrix
  Function: Component of the methylcitrate cycle that catalyzes the synthesis of (2S,3S)-2-methylcitrate from propionyl-CoA and oxaloacetate. Plays an important role in detoxification of propionyl-CoA, an inhibitor of both primary and secondary metabolism. Also has citrate synthase activity using as substrates acetyl-CoA and oxaloacetate.
  Evidence for the pathway: curator inference
Member: 2-methylisocitrate lyase, mitochondrial, gene YALI0F31999g, UniProt Q6BZP5, EC 4.1.3.30
  (2S,3R)-3-hydroxybutane-1,2,3-tricarboxylate = pyruvate + succinate [RHEA:16809] PMID:7117251
  Cofactors: Mg(2+)
  Regulation: Inhibited in the presence of NADH and NADPH. When Mg(2+) is present, Cu(2+), Hg(2+) and Zn(2+) inhibit the enzyme activity in some extent.
  Location: Mitochondrion matrix
  Evidence for the pathway: curator inference
